EC 2.4.99.15: (Kdo)3-lipid IVA (2-4) 3-deoxy-D-manno-octulosonic acid transferase

Reaction catalysed:
- alpha-Kdo-(2->8)-alpha-Kdo-(2->4)-alpha-Kdo-(2->6)-lipid IVA (E. coli) + CMP-3-deoxy-beta-D-manno-octulosonate = alpha-Kdo-(2->8)-[alpha-Kdo-(2->4)]-alpha-Kdo-(2->4)-alpha-Kdo-(2->6)-lipid IVA + CMP + H(+)
Other names: 3-deoxy-D-manno-oct-2-ulosonic acid transferase; 3-deoxy-manno-octulosonic acid transferase; Kdo transferase
Comments:
- The enzyme from Chlamydia psittaci transfers four KDO residues to lipid A, forming a branched tetrasaccharide with the structure alpha-KDO-(2,8)-[alpha-KDO-(2,4)]-alpha-KDO-(2,4)-alpha-KDO (cf. EC 2.4.99.12, EC 2.4.99.13 and EC 2.4.99.14).
Class: Transferases (EC 2.-.-.-) > Glycosyltransferases (EC 2.4.-.-) > Transferring other glycosyl groups (EC 2.4.99.-)
Rhea reactions: alpha-Kdo-(2->8)-alpha-Kdo-(2->4)-alpha-Kdo-(2->6)-lipid IVA (E. coli) + CMP-3-deoxy-beta-D-manno-octulosonate = alpha-Kdo-(2->8)-[alpha-Kdo-(2->4)]-alpha-Kdo-(2->4)-alpha-Kdo-(2->6)-lipid IVA + CMP + H(+) (RHEA:28158); alpha-Kdo-(2->4)-alpha-Kdo-(2->6)-lipid IVA (E. coli) + CMP-3-deoxy-beta-D-manno-octulosonate = alpha-Kdo-(2->4)-alpha-Kdo-(2->4)-alpha-Kdo-(2->6)-lipid IVA + CMP + H(+) (RHEA:46484); an alpha-Kdo-(2->8)-alpha-Kdo-(2->4)-alpha-Kdo-(2->6)-lipid IVA + CMP-3-deoxy-beta-D-manno-octulosonate = an alpha-Kdo-(2->8)-[alpha-Kdo-(2->4)]-alpha-Kdo-(2->4)-alpha-Kdo-(2->6)-lipid IVA + CMP + H(+) (RHEA:73827); an alpha-Kdo-(2->4)-alpha-Kdo-(2->6)-lipid IVA + CMP-3-deoxy-beta-D-manno-octulosonate = an alpha-Kdo-(2->4)-alpha-Kdo-(2->4)-alpha-Kdo-(2->6)-lipid IVA + CMP + H(+) (RHEA:73831)
Pathways recorded on its proteins:
- Bacterial outer membrane biogenesis; LPS core biosynthesis (3)
- Bacterial outer membrane biogenesis; LOS core biosynthesis (1)

Swiss-Prot proteins (3 in 3 organisms):
- Chlamydophila psittaci (strain ATCC VR-125 / 6BC) (Chlamydia psittaci): waaA (F0T4D1)
- Escherichia coli (strain K12): waaZ (P27241)
- Salmonella typhimurium (strain LT2 / SGSC1412 / ATCC 700720): waaZ (P26473)
